MetaCyc pathway: ipsdienol biosynthesis

4 reactions in ModelSEED biochemistry, ordered through shared intermediates.

1. rxn01213 | GPPSYN-RXN | Isopentenyldiphosphate + DMAPP => PPi + Geranyldiphosphate | EC 2.5.1.1
2. rxn01471 | geranyldiphosphate diphosphate-lyase (myrcene-forming) | Geranyldiphosphate => PPi + Myrcene | EC 4.2.3.15
3. rxn43481 | unnamed reaction | O2 + Myrcene + Reduced flavin <=> H2O + H+ + Flavin + (+)-ipsdienol | EC 1.14.14.31
4. rxn44321 | unnamed reaction | O2 + Myrcene + Reduced flavin <=> H2O + H+ + Flavin + (-)-ipsdienol

Classes: Monoterpenoid Biosynthesis; Hormone Biosynthesis; Terpenoid Biosynthesis; Secondary Metabolite Biosynthesis

Contains: geranyl diphosphate biosynthesis